Organism: Pseudomonas aeruginosa PAO1
Source: PAMDB

Proteins
salicylate biosynthesis isochorismate synthase (pchA, PA4231)

Metabolites
Hydrogen ion; Water; NADH; NAD+; pyruvate; 2,3-dihydroxybenzoate; chorismate; isochorismate; (2S,3S)-2,3-dihydroxy-2,3-dihydrobenzoate

Pathway: 2,3-dihydroxybenzoate biosynthesis (PWY-5901)